SynGO synapse annotation of Aak1
GO-CAM causal activity model. Organism: Mus musculus.
Rationale: From results section; "At DIV15, the KD effect became maximal, reducing Aak1 expression below 5% (Fig. 5D). In hippocampal culture at DIV15, excitatory postsynaptic currents (EPSCs) in Aak1-KD neurons underwent a rapid short-term depression (STD) during stimulation at 20 Hz. The magnitude of STD was significantly greater than that in controls (P < 0.05, n = 7) (Fig. 5E). Cumulative histograms of EPSC amplitudes provided the pool size of readily releasable SVs and release probability, indicating that .... Aak1-KD (Fig. 5E) reduced the pool size without affecting the release probability. These results together suggest that Aak1 normally facilitates SV recycling, thereby maintaining the releasable SV pool. To further investigate whether Aak1 is involved in exo-endocytosis of SVs, we performed pHluorin assays in cultured hippocampal neurons (Fig. 5G)". "In pHluorin assays, endocytic fluorescence half-decay time was prolonged by twofold (P < 0.005, n = 51) compared to controls (n = 20).". Experimental description: Primary hippocampal cell cultures were performed following the description from (7). Neonatal From methods, supplementary information, "pups (P1) of mice (ICR CD-1, Charles River Laboratories) were sacrificed by decapitation and hippocampi were dissected out at 4° C"

Annotated activities:
1. activity of Aak1 [PMID 33376223]
   part of: presynaptic endocytosis (occurs in hippocampal formation) [PMID 33376223]

Gene products: Aak1